Topiroxostat (JAN/INN)
KEGG drug D09786
Also called: Uriadec (TN)

Properties:
  Formula: C13H8N6
  Exact mass: 248.0810
  Mol weight: 248.24

Efficacy:
  Gout suppressant, Uric acid biosynthesis inhibitor, Xanthine oxidase inhibitor

Targets:
  XDH

Pathways of the targets:
  Purine metabolism (hsa00230)
  Caffeine metabolism (hsa00232)

Interactions:
  Drug interaction

Class:
  Cardiovascular agent
  DG01503  Xanthine dehydrogenase inhibitor
  Musculo-skeletal system agent
  DG03130  Xanthin oxidase inhibitor

Classification:
  Therapeutic category of drugs in Japan > 3  Agents affecting metabolism > 39  Other agents affecting metabolism > 394  Gout preparations > 3949  Others
  Drug groups > Cardiovascular agent > DG01503  Xanthine dehydrogenase inhibitor
  Drug groups > Musculo-skeletal system agent > DG03130  Xanthin oxidase inhibitor
  Target-based classification of drugs > Enzymes > Oxidoreductases (EC1) > Xanthine dehydrogenase/oxidase > XDH
  New drug approvals in Japan [br08318.html] > Drugs with new active ingredients
  New drug approvals in the USA, Europe and Japan [br08328.html] > Approval dates by FDA, EMA and PMDA

Comment:
  Therapeutic category: 3949
  Product: D09786<JP>

Cross-references:
  CAS: 577778-58-6
  PubChem: 124490526
  PDB-CCD: FYX[PDBj]
  LigandBox: D09786
